Caption: Biosynthetic pathway for ginsenosides in P. ginseng. Squalene epoxidase converts squalene to 2,3-oxidosqualene, which is subsequently converted to a triterpene aglycone (dammarenediol-II) by dammarenediol synthase. Dammarenediol-II undergoes oxidation and glycosylation and is finally converted to PPD- and PPT-group ginsenosides.
Paper: Modification of ginsenoside saponin composition via the CRISPR/Cas9-mediated knockout of protopanaxadiol 6-hydroxylase gene in Panax ginseng. Han Suk Choi, et al. J Ginseng Res. 2022 Jul;46(4):505-514. PMC9270645, F1
Pathway figure: Modification of ginsenoside saponin composition via the CRISPR/Cas9-mediated knockout of protopanaxadiol 6-hydroxylase gene in Panax ginseng
